# CX3CR1 mutation
KEGG variant 1524v1, Homo sapiens
Type: Loss of function
Gene: CX3CR1  C-X3-C motif chemokine receptor 1

## Variations
mutations; OmimVar: 601470

## Networks
Efferocytosis (nt06535)

## Diseases
Age-related macular degeneration (H00821)
Coronary artery disease (H01742)

## References
McDermott DH et al. Chemokine receptor mutant CX3CR1-M280 has impaired adhesive function and correlates with protection from cardiovascular disease in humans. J Clin Invest 111:1241-50 (2003) PMID:12697743
